Pathway: protoheme biosynthesis
Organism: Prochlorococcus marinus (strain SARG / CCMP1375 / SS120)

Class: Porphyrin-containing compound metabolism

Sub-pathway: protoheme from protoporphyrin-IX
Step 1 of 1: Ferrochelatase, gene hemH (Pro_0525), UniProt Q7VD58, EC 4.98.1.1
  heme b + 2 H(+) = protoporphyrin IX + Fe(2+) [RHEA:22584]
  Location: Cytoplasm
  Evidence for the pathway: by sequence model
